One subsystem of sintGEM, a genome-scale metabolic model of Sungouiella intermedia: 29 reactions and 11 genes.

1. 1,3-beta-glucan synthase, EC 2.4.1.34
   UDP-D-glucose [cytoplasm] => (1->3)-beta-D-glucan [cell envelope] + H+ [cytoplasm] + UDP [cytoplasm]
   Genes: (YGR032W and YCR034W) or (YGR032W and YCR034W) or (YGR032W and YCR034W) or YGR032W or YGR032W or YGR032W
   Evidence: PMID 7649185

2. catalase, EC 1.11.1.6
   2 hydrogen peroxide => 2 H2O + oxygen  (peroxisome)
   Genes: YDR256C
   Evidence: PMID 9931255

3. glycerol-3-phosphate dehydrogenase (NAD), EC 1.1.1.8
   dihydroxyacetone phosphate + H+ + NADH => glycerol 3-phosphate + NAD  (cytoplasm)
   Genes: YOL059W or YOL059W
   Evidence: PMID 8196651

4. glycerol-3-phosphate dehydrogenase (NAD), EC 1.1.1.8
   dihydroxyacetone phosphate + H+ + NADH => glycerol 3-phosphate + NAD  (mitochondrion)
   Genes: YOL059W or YOL059W

5. L-lactaldehyde:NADP+ 1-oxidoreductase, EC 1.1.1.-, 1.1.1.21, 1.1.1.265, 1.1.1.283
   H+ + methylglyoxal + NADPH => (S)-lactaldehyde + NADP(+)  (cytoplasm)
   Genes: xyl1 or YHR104W or YGL039W or xyl1_2 or YGL039W
   Evidence: PMID 12722185

6. phosphatidylinositol 4-kinase (1-16:0, 2-16:1), cell envelope, EC 2.7.1.67
   ATP + 1-phosphatidyl-1D-myo-inositol (1-16:0, 2-16:1) => H+ + ADP + 1-phosphatidyl-1D-myo-inositol 4-phosphate (1-16:0, 2-16:1)  (cell envelope)
   Genes: YJL100W or YLR305C
   Evidence: PMID 22345606

7. PI 4-P 5-kinase (1-16:0, 2-16:1), cell envelope, EC 2.7.1.68
   ATP + 1-phosphatidyl-1D-myo-inositol 4-phosphate (1-16:0, 2-16:1) => H+ + ADP + 1-phosphatidyl-1D-myo-inositol 4,5-bisphosphate (1-16:0, 2-16:1)  (cell envelope)
   Genes: YDR208W
   Evidence: PMID 22345606

8. phosphatidylinositol 4-kinase (1-16:1, 2-16:1), cell envelope, EC 2.7.1.67
   ATP + 1-phosphatidyl-1D-myo-inositol (1-16:1, 2-16:1) => H+ + ADP + 1-phosphatidyl-1D-myo-inositol 4-phosphate (1-16:1, 2-16:1)  (cell envelope)
   Genes: YJL100W or YLR305C
   Evidence: PMID 22345606

9. PI 4-P 5-kinase (1-16:1, 2-16:1), cell envelope, EC 2.7.1.68
   ATP + 1-phosphatidyl-1D-myo-inositol 4-phosphate (1-16:1, 2-16:1) => H+ + ADP + 1-phosphatidyl-1D-myo-inositol 4,5-bisphosphate (1-16:1, 2-16:1)  (cell envelope)
   Genes: YDR208W
   Evidence: PMID 22345606

10. phosphatidylinositol 4-kinase (1-18:0, 2-16:1), cell envelope, EC 2.7.1.67
   ATP + 1-phosphatidyl-1D-myo-inositol (1-18:0, 2-16:1) => H+ + ADP + 1-phosphatidyl-1D-myo-inositol 4-phosphate (1-18:0, 2-16:1)  (cell envelope)
   Genes: YJL100W or YLR305C
   Evidence: PMID 22345606

11. PI 4-P 5-kinase (1-18:0, 2-16:1), cell envelope, EC 2.7.1.68
   ATP + 1-phosphatidyl-1D-myo-inositol 4-phosphate (1-18:0, 2-16:1) => H+ + ADP + 1-phosphatidyl-1D-myo-inositol 4,5-bisphosphate (1-18:0, 2-16:1)  (cell envelope)
   Genes: YDR208W
   Evidence: PMID 22345606

12. phosphatidylinositol 4-kinase (1-18:1, 2-16:1), cell envelope, EC 2.7.1.67
   ATP + 1-phosphatidyl-1D-myo-inositol (1-18:1, 2-16:1) => H+ + ADP + 1-phosphatidyl-1D-myo-inositol 4-phosphate (1-18:1, 2-16:1)  (cell envelope)
   Genes: YJL100W or YLR305C
   Evidence: PMID 22345606

13. PI 4-P 5-kinase (1-18:1, 2-16:1), cell envelope, EC 2.7.1.68
   ATP + 1-phosphatidyl-1D-myo-inositol 4-phosphate (1-18:1, 2-16:1) => H+ + ADP + 1-phosphatidyl-1D-myo-inositol 4,5-bisphosphate (1-18:1, 2-16:1)  (cell envelope)
   Genes: YDR208W
   Evidence: PMID 22345606

14. phosphatidylinositol 4-kinase (1-16:0, 2-18:1), cell envelope, EC 2.7.1.67
   ATP + 1-phosphatidyl-1D-myo-inositol (1-16:0, 2-18:1) => H+ + ADP + 1-phosphatidyl-1D-myo-inositol 4-phosphate (1-16:0, 2-18:1)  (cell envelope)
   Genes: YJL100W or YLR305C
   Evidence: PMID 22345606

15. PI 4-P 5-kinase (1-16:0, 2-18:1), cell envelope, EC 2.7.1.68
   ATP + 1-phosphatidyl-1D-myo-inositol 4-phosphate (1-16:0, 2-18:1) => H+ + ADP + 1-phosphatidyl-1D-myo-inositol 4,5-bisphosphate (1-16:0, 2-18:1)  (cell envelope)
   Genes: YDR208W
   Evidence: PMID 22345606

16. phosphatidylinositol 4-kinase (1-16:1, 2-18:1), cell envelope, EC 2.7.1.67
   ATP + 1-phosphatidyl-1D-myo-inositol (1-16:1, 2-18:1) => H+ + ADP + 1-phosphatidyl-1D-myo-inositol 4-phosphate (1-16:1, 2-18:1)  (cell envelope)
   Genes: YJL100W or YLR305C
   Evidence: PMID 22345606

17. PI 4-P 5-kinase (1-16:1, 2-18:1), cell envelope, EC 2.7.1.68
   ATP + 1-phosphatidyl-1D-myo-inositol 4-phosphate (1-16:1, 2-18:1) => H+ + ADP + 1-phosphatidyl-1D-myo-inositol 4,5-bisphosphate (1-16:1, 2-18:1)  (cell envelope)
   Genes: YDR208W
   Evidence: PMID 22345606

18. phosphatidylinositol 4-kinase (1-18:0, 2-18:1), cell envelope, EC 2.7.1.67
   ATP + 1-phosphatidyl-1D-myo-inositol (1-18:0, 2-18:1) => H+ + ADP + 1-phosphatidyl-1D-myo-inositol 4-phosphate (1-18:0, 2-18:1)  (cell envelope)
   Genes: YJL100W or YLR305C
   Evidence: PMID 22345606

19. PI 4-P 5-kinase (1-18:0, 2-18:1), cell envelope, EC 2.7.1.68
   ATP + 1-phosphatidyl-1D-myo-inositol 4-phosphate (1-18:0, 2-18:1) => H+ + ADP + 1-phosphatidyl-1D-myo-inositol 4,5-bisphosphate (1-18:0, 2-18:1)  (cell envelope)
   Genes: YDR208W
   Evidence: PMID 22345606

20. phosphatidylinositol 4-kinase (1-18:1, 2-18:1), cell envelope, EC 2.7.1.67
   ATP + 1-phosphatidyl-1D-myo-inositol (1-18:1, 2-18:1) => H+ + ADP + 1-phosphatidyl-1D-myo-inositol 4-phosphate (1-18:1, 2-18:1)  (cell envelope)
   Genes: YJL100W or YLR305C
   Evidence: PMID 22345606

21. PI 4-P 5-kinase (1-18:1, 2-18:1), cell envelope, EC 2.7.1.68
   ATP + 1-phosphatidyl-1D-myo-inositol 4-phosphate (1-18:1, 2-18:1) => H+ + ADP + 1-phosphatidyl-1D-myo-inositol 4,5-bisphosphate (1-18:1, 2-18:1)  (cell envelope)
   Genes: YDR208W
   Evidence: PMID 22345606

22. PI 4-P 5-kinase (1-16:0, 2-16:1), nucleus, EC 2.7.1.68
   ATP + 1-phosphatidyl-1D-myo-inositol 4-phosphate (1-16:0, 2-16:1) => ADP + H+ + 1-phosphatidyl-1D-myo-inositol 4,5-bisphosphate (1-16:0, 2-16:1)  (nucleus)
   Genes: YDR208W
   Evidence: PMID 22345606

23. PI 4-P 5-kinase (1-16:1, 2-16:1), nucleus, EC 2.7.1.68
   ATP + 1-phosphatidyl-1D-myo-inositol 4-phosphate (1-16:1, 2-16:1) => ADP + H+ + 1-phosphatidyl-1D-myo-inositol 4,5-bisphosphate (1-16:1, 2-16:1)  (nucleus)
   Genes: YDR208W
   Evidence: PMID 22345606

24. PI 4-P 5-kinase (1-18:0, 2-16:1), nucleus, EC 2.7.1.68
   ATP + 1-phosphatidyl-1D-myo-inositol 4-phosphate (1-18:0, 2-16:1) => ADP + H+ + 1-phosphatidyl-1D-myo-inositol 4,5-bisphosphate (1-18:0, 2-16:1)  (nucleus)
   Genes: YDR208W
   Evidence: PMID 22345606

25. PI 4-P 5-kinase (1-18:1, 2-16:1), nucleus, EC 2.7.1.68
   ATP + 1-phosphatidyl-1D-myo-inositol 4-phosphate (1-18:1, 2-16:1) => ADP + H+ + 1-phosphatidyl-1D-myo-inositol 4,5-bisphosphate (1-18:1, 2-16:1)  (nucleus)
   Genes: YDR208W
   Evidence: PMID 22345606

26. PI 4-P 5-kinase (1-16:0, 2-18:1), nucleus, EC 2.7.1.68
   ATP + 1-phosphatidyl-1D-myo-inositol 4-phosphate (1-16:0, 2-18:1) => ADP + H+ + 1-phosphatidyl-1D-myo-inositol 4,5-bisphosphate (1-16:0, 2-18:1)  (nucleus)
   Genes: YDR208W
   Evidence: PMID 22345606

27. PI 4-P 5-kinase (1-16:1, 2-18:1), nucleus, EC 2.7.1.68
   ATP + 1-phosphatidyl-1D-myo-inositol 4-phosphate (1-16:1, 2-18:1) => ADP + H+ + 1-phosphatidyl-1D-myo-inositol 4,5-bisphosphate (1-16:1, 2-18:1)  (nucleus)
   Genes: YDR208W
   Evidence: PMID 22345606

28. PI 4-P 5-kinase (1-18:0, 2-18:1), nucleus, EC 2.7.1.68
   ATP + 1-phosphatidyl-1D-myo-inositol 4-phosphate (1-18:0, 2-18:1) => ADP + H+ + 1-phosphatidyl-1D-myo-inositol 4,5-bisphosphate (1-18:0, 2-18:1)  (nucleus)
   Genes: YDR208W
   Evidence: PMID 22345606

29. PI 4-P 5-kinase (1-18:1, 2-18:1), nucleus, EC 2.7.1.68
   ATP + 1-phosphatidyl-1D-myo-inositol 4-phosphate (1-18:1, 2-18:1) => ADP + H+ + 1-phosphatidyl-1D-myo-inositol 4,5-bisphosphate (1-18:1, 2-18:1)  (nucleus)
   Genes: YDR208W
   Evidence: PMID 22345606

Subsystem: MAPK signaling pathway - yeast